MNXR176259: oxalate oxidoreductase

Reaction: 2 CO2 (MNXM13) + Reduced-ferredoxins (MNXM681091) = oxalate (MNXM291) + Oxidized-ferredoxins (MNXM588581)
Not balanced or not checked.
Compounds:
- CO2 (MNXM13; chebi:16526), CO2, charge 0, SMILES O=C=O
- Reduced-ferredoxins (MNXM681091; seedM:cpd28082), Fe2S2*8, charge 5, SMILES [*][*][Fe+2]1([*][*])S[Fe+3]([*][*])([*][*])S1
- oxalate (MNXM291; chebi:30623), C2O4, charge -2, SMILES O=C([O-])C(=O)[O-]
- Oxidized-ferredoxins (MNXM588581; seedM:cpd27757), Fe2S2*8, charge 6, SMILES [*][*][Fe+3]1([*][*])S[Fe+3]([*][*])([*][*])S1
EC numbers: 1.2.7.10 (oxalate oxidoreductase)

The same reaction in each source database:
- ModelSEED rxn22375 (oxalate oxidoreductase; RXN-12077.c; oxalate:ferredoxin oxidoreductase): Oxalate + Oxidized-ferredoxins = 2 CO2 + Reduced-ferredoxins
